Reaction: Trans-2-Cis,Cis-5,8-Tetradecatrienoyl Coenzyme A (MNXM744479) = (3E,5Z,8Z)-Tetradecatrienoyl Coenzyme A (MNXM744503)
Mass and charge balanced.

The same reaction in each source database:
- BiGG: (3E,5Z,8Z)-Tetradecatrienoyl Coenzyme A = Trans-2-Cis,Cis-5,8-Tetradecatrienoyl Coenzyme A

Names: Dodecenoyl Coenzyme A Isomerase

Source identifiers: BiGG RE2999M
MetaNetX MNXR162480
